MNXR105915: Amino Acid-Polyamine-Organocation (APC)

Reaction: L-lysine [side 1] + L-valine [side 2] = L-lysine [side 2] + L-valine [side 1]
Mass and charge balanced. Transport between compartments.
Compounds:
- L-lysine (MNXM1364268; chebi:32551), C6H15N2O2, charge 1, SMILES [NH3+]CCCC[C@H]([NH3+])C(=O)[O-]
- L-valine (MNXM199; chebi:57762), C5H11NO2, charge 0, SMILES CC(C)[C@H]([NH3+])C(=O)[O-]
EC numbers: 2.A.3.8.15

The same reaction in each source database:
- BiGG r2004 (Amino Acid-Polyamine-Organocation (APC)): L-Lysine [cytosol] + L-Valine [extracellular] = L-Valine [cytosol] + L-Lysine [extracellular]
- VMH r2004: L-lysine [extracellular] + L-valine [cytosol] => L-lysine [cytosol] + L-valine [extracellular]
